Mitochondria dysfunction in CD8+ T cells as an important contributing factor for cancer development and a potential target for cancer treatment: a review
Mitochondria dysfunction in CD8+ T cells as an important contributing factor for cancer development and a potential target for cancer treatment: a review. Lu Zhang, et al. J Exp Clin Cancer Res. 2022;41:227. PMC9306053, F3

Targeting multiple metabolic pathways of mitochondria can enhance the anti-tumor effect of CD8+ T cells. (The red arrows indicate promotion, and the green arrows indicate inhibition) ①Activating CD28, increasing enolase 1 activity, or adding exogenous pyruvate and PEP can promote the glycolysis of CD8+ T cells. ②Inhibiting LDH activity and supplementing exogenous L-arginine can promote OXPHOS of CD8+ T cells. ③For melanoma, fibrosarcoma, colon cancer and lung cancer, a combination of bezafibrate with PD-1 blockade can promote FAO and function of CD8+ T cells, while inhibiting FAO can improve the anti-tumor effect of CD8+ T cells in breast cancer. ④Up-regulating the expression level of transcriptional activity of PGC1-α in CD8+ T cells can facilitate mitochondrial biogenesis and functional recovery. It can be achieved by stimulating 4-1BB combined with PD-1 blockade, inhibiting the activity of Akt, inhibiting the mTORC2 pathway to activate Foxo1, and using nicotinamide adenine dinucleotide to activate SIRT1. ⑤Regulating mitochondrial fusion and fission by essential GTPase (Drp1, Mfn1, Mfn2 and Opa1) can control CD8+ T cell function. ⑥MAPK/ERK can prevent the release of cytochrome C from mitochondria to cytoplasm and the activation of caspase cascade, decreasing CD8+ T cell apoptosis. ⑦Addition of BH4 can regulate mitochondrial iron transport and respiration in CD8+ T cells, increasing the activation of CD8+ T cells

Automatic matches of the figure's words to Homo sapiens gene names (unchecked): FOXO1, CD28, MFN1, OPA1, MFN2
Automatic matches of the figure's words to Mus musculus gene names (unchecked): Foxo1, Cd28, Mfn1, Opa1, Mfn2
